Type: synthetic organic, approved drug

Targets:
1. phosphodiesterase 3A [PDE3A] (inhibitor, inhibition; pIC50 3.5; human; PMID 21530250)
2. phosphodiesterase 4A [PDE4A] (inhibitor, inhibition; pIC50 7.3; human; PMID 18686943)
3. phosphodiesterase 4B [PDE4B] (inhibitor, inhibition; pIC50 7.2; human; PMID 18686943)
4. phosphodiesterase 4C [PDE4C] (inhibitor, inhibition; pIC50 6.6; human; PMID 18686943)
5. phosphodiesterase 5A [PDE5A] (inhibitor, inhibition; pIC50 4.0; human; PMID 21530250)
6. macrophage migration inhibitory factor (allosteric modulator, negative; pKi 4.5; human; PMID 20534506)

Ligand: ibudilast